Relations of Homo sapiens CASP9 in Comparative Toxicogenomics Database, through Pathway Commons (part 1 of 2)
Gene-to-gene relations here were derived automatically, often by joining two papers through a shared chemical. They need not mean that one gene acts on the other.

CASP9 changes the state of BID [PMID 21801448]; CASP3 [PMID 8700869, 9390557, 9922454, 10206961, 12011067, 15573119 and 4 more]; CASP7 [PMID 9922454, 11701129, 11752425, 12824163, 16916640]; CASP8 [PMID 18790785]; CYCS; PTK2 [PMID 22002103].
CASP9 has its expression controlled by ATF4 [PMID 32569804]; BMF [PMID 25321483]; BNIP3L [PMID 24755393]; CAT [PMID 29984871]; CRABP2 [PMID 16166294]; DNM1L [PMID 29241732, 37084995]; EGF [PMID 24758408]; FBP1 [PMID 28624442]; GSK3B [PMID 20540935]; HSPA1A [PMID 20540935]; IL24 [PMID 15713900]; MAD2L1 [PMID 30885713]; MIR145 [PMID 30639269]; NFE2L2 [PMID 22736252]; NOTCH1 [PMID 34048126]; TGFB1 [PMID 28342888, 30165855, 35142421]; TNFRSF10B [PMID 30817944]; TNFSF10 [PMID 29792947, 30817944]; TNFSF11 [PMID 19405951].
CASP9 has its state changed by A2M [PMID 23041229, 25720493, 27262837]; ABCB1 [PMID 9815696, 10617675, 12526924, 15112361, 15555623, 15557793 and 42 more]; ABCC1 [PMID 12018890, 12088114, 12480548, 15041471, 15498506, 15688020 and 26 more]; ABCC10 [PMID 14749477, 15753396, 17701358, 19841739, 24126434]; ABCC2 [PMID 19675143, 26867688, 29681089, 32985769, 34718062]; ABCG2 [PMID 15555623, 15557793, 16024631, 16311509, 16364925, 16687611 and 20 more]; ACE [PMID 14738173, 25094029]; ADIPOQ [PMID 19081562, 23041229, 29991592, 33484789]; ADRB2 [PMID 17369603, 25094029]; AGL [PMID 24700805, 30431688]; AGTR1 [PMID 19675143, 26599707, 26867688, 32985769, 34718062]; AHR [PMID 8738555, 30431688]; AKR1B1 [PMID 15555623, 15557793, 16024631, 16311509, 16364925, 16687611 and 15 more]; AKR1C3 [PMID 12626342, 15876423, 19010312, 20036328, 20878536, 21910479 and 6 more]; AKR7A2 [PMID 12626342, 15876423, 20878536, 21910479, 25005833, 25108166 and 3 more]; AKT1 [PMID 9812896, 16985072, 18840507, 21655183, 25063029, 25094029 and 1 more]; ALAD [PMID 16341691, 19515364, 20510440, 25728017, 29115570, 30025905 and 1 more]; ALB [PMID 11961005, 12626342, 15876423, 20878536, 25005833, 25108166 and 3 more]; ALDH1A1 [PMID 16166294, 16826196, 17387344, 17701358, 27793605]; ALDH1A2 [PMID 10862743, 12547725, 16166285, 16166294, 16368932, 16818722 and 7 more]; ALDH1A3 [PMID 16166294, 16207763, 16826196, 16836633, 17387344, 17473173 and 4 more]; ALDH2 [PMID 28212632, 29115570]; ALOX5 [PMID 10698703, 12626342, 15876423, 20878536, 25005833, 25108166 and 3 more]; ANXA1 [PMID 21777521, 25094029]; AOC3 [PMID 12626342, 15876423, 16081681, 20878536, 25005833, 25108166 and 3 more].
CASP9 has its state changed by APAF1 [PMID 9390557]; APP [PMID 12192006, 12626342, 15876423, 19675143, 20878536, 24276282 and 9 more]; AQP7 [PMID 11972053, 17553788, 22387748]; AQP9 [PMID 11972053, 12480548, 15336539, 15688020, 16968895, 17374990 and 28 more]; ARL6IP5 [PMID 18387645]; AS3MT [PMID 17553788, 22387748, 28537708]; ATF4 [PMID 27323860]; ATF6 [PMID 27323860]; ATOX1 [PMID 29115570, 32278528]; ATP7A [PMID 11350187, 12626342, 14985339, 15467011, 15876423, 15923132 and 14 more]; ATP7B [PMID 16549536, 24368744, 24522273, 29115570, 32278528]; BACH1 [PMID 29115570, 36096218]; BAX [PMID 12203115, 25531448]; BBC3 [PMID 35259468]; BCL2 [PMID 15516989, 16199534, 20856197, 21618512, 21889928, 30576621]; BCL2L11 [PMID 17339365, 21655183, 26418950]; BCL9 [PMID 31112718]; BICD1 [PMID 19675143, 26867688, 31846791, 32985769, 34718062]; BMP15 [PMID 22366471, 33484789]; BMP2 [PMID 23313114, 33484789]; BRCA2 [PMID 20435105]; CA1 [PMID 23720494, 29115570]; CALM1 [PMID 16935404]; CAPN1 [PMID 35525317]; CAPN2 [PMID 35525317].
CASP9 has its state changed by CASP2 [PMID 18723477]; CASP3 [PMID 17013758, 18594523]; CASP8 [PMID 21801448, 35921948]; CAT [PMID 7491977, 9825118, 10899936, 11297530, 11641398, 12626342 and 22 more]; CDH13 [PMID 19675143, 26867688, 30476760, 32985769, 34718062]; CDKN1A [PMID 28757460]; CES1 [PMID 18499340, 18636160]; CES2 [PMID 11716702, 12171891, 15592324, 16203781, 16271446, 18182997]; CGA [PMID 19501113, 20378682, 22451503, 33484789]; CGB3 [PMID 8263139, 18191855, 19368227, 20130263, 22429990, 22461451 and 2 more]; CGB5 [PMID 8263139, 18191855, 19368227, 20130263, 22429990, 22461451 and 2 more]; CGB8 [PMID 8263139, 18191855, 19368227, 20130263, 22429990, 22461451 and 2 more]; CLDN3 [PMID 23053666, 29115570]; CLDN4 [PMID 23053666, 29115570]; COMT [PMID 15288375, 33484789]; CRABP2 [PMID 16166294]; CSF2 [PMID 12626342, 15876423, 20878536, 25005833, 25108166, 29902531 and 3 more]; CSF3 [PMID 12480548, 15688020, 17374990, 18387645, 18491231, 19371599 and 20 more]; CTSL [PMID 17553788, 22387748, 23968587]; CXCL8 [PMID 16041517, 28238931, 30659931, 34597721]; CYCS [PMID 9390557, 10940292, 12097334]; CYP19A1 [PMID 9435150, 16024248, 16030167, 16054388, 16569475, 21259292 and 4 more]; CYP1A1 [PMID 12626342, 15276085, 15720144, 15876423, 19675143, 20878536 and 15 more]; CYP1A2 [PMID 12626342, 12814970, 15276085, 15876423, 19675143, 20878536 and 15 more]; CYP1B1 [PMID 15276085, 15479032, 15486995, 15720144, 15958554, 19397994 and 5 more].
CASP9 has its state changed by CYP26A1 [PMID 16166294, 16826196, 17387344, 17701358, 18059332]; CYP26B1 [PMID 16166294, 16826196, 17387344, 17701358, 29379198]; CYP2A6 [PMID 11376561, 15546879, 17498489, 18212800, 19816940]; CYP2B6 [PMID 19675143, 26867688, 29681089, 32985769, 34718062]; CYP2C19 [PMID 9714305, 15843039, 19675143, 26867688, 29681089, 29902662 and 5 more]; CYP2C9 [PMID 12626342, 15876423, 20878536, 25005833, 25061110, 25108166 and 3 more]; CYP2D6 [PMID 12626342, 15541258, 15777082, 15876423, 19106745, 19675143 and 14 more]; CYP2E1 [PMID 12626342, 15051535, 15777082, 15876423, 20878536, 22302391 and 7 more]; CYP3A4 [PMID 12626342, 15777082, 15843039, 15876423, 20878536, 21402134 and 11 more]; CYP3A5 [PMID 15777082, 21402134, 22302391, 23288922]; CYP4A11 [PMID 12626342, 15876423, 20878536, 25005833, 25061110, 25108166 and 3 more]; DCXR [PMID 12626342, 15876423, 20878536, 25005833, 25108166, 28595002 and 3 more]; DDIT3 [PMID 21067863, 24612139, 27323860]; DEK [PMID 28558019, 30431688]; DHFR [PMID 21310277, 27113042]; DICER1 [PMID 25940438]; DMGDH [PMID 17339365, 23720494]; DUSP1 [PMID 21911040, 25094029]; EGF [PMID 1502195, 17805209, 25094029, 29115570]; EGFR [PMID 19625624, 23041229]; EIF2AK3 [PMID 27323860]; ERCC6 [PMID 25440059, 26712469]; ERN1 [PMID 27323860]; ESR1 [PMID 16061840, 19442655, 29115570, 30431688, 31520823, 31689473 and 1 more]; ESRRA [PMID 20351196, 33484789].
CASP9 has its state changed by F2 [PMID 2125206, 29115570]; FADD [PMID 15572759]; FAM66C [PMID 30431688, 34418280]; FAS [PMID 19633536, 23850732]; FGF20 [PMID 12360478, 25094029]; FGF21 [PMID 15902306, 30431688]; FGF8 [PMID 33484789]; FGF9 [PMID 22798350, 33484789]; FGFR2 [PMID 31207222]; FOLR1 [PMID 19732866, 27113042]; FSHB [PMID 8263139, 17028438, 18535249, 19081562, 19501113, 22067323 and 12 more]; G3BP1 [PMID 30431688, 35945655]; GCLC [PMID 18556457, 19442655, 19515364, 23405080, 24419708, 29115570 and 1 more]; GCLM [PMID 18560528, 21925580, 25728017, 29115570]; GDF9 [PMID 22366471, 33484789]; GEMIN4 [PMID 19675143, 26867688, 32985769, 34718062]; GPX1 [PMID 8824885, 12626342, 15876423, 20878536, 25005833, 25108166 and 3 more]; GRB14 [PMID 19675143, 26867688, 27281273, 32985769, 34718062]; GSS [PMID 21967774, 29115570]; GSTA1 [PMID 19515364, 20672371, 20933509, 29115570]; GSTM1 [PMID 19515364, 20672371, 20933509, 25728017, 29115570]; GSTM2 [PMID 10905636, 25094029]; GSTM3 [PMID 10905636, 25094029]; GSTO1 [PMID 16930657, 17553788, 22387748]; GSTP1 [PMID 18560528, 19515364, 19675143, 20672371, 20933509, 21967774 and 8 more].
CASP9 has its state changed by GSTT1 [PMID 19515364, 21967774, 25728017, 29115570]; HCAR2 [PMID 16166294, 16386710, 16826196, 17387344, 17701358]; HCAR3 [PMID 16166294, 16386710, 16826196, 17387344, 17701358]; HECTD4 [PMID 28212632, 29115570]; HGF [PMID 31313457]; HIF1A [PMID 20042640, 25094029]; HMOX1 [PMID 16166294, 16826196, 17387344, 17701358, 19428335, 21660147 and 2 more]; HNF1B [PMID 30431688, 32623698]; HOXA-AS2 [PMID 32048402]; HPGD [PMID 19584167, 25094029]; HSD11B1 [PMID 19054763, 21453287]; HSD17B1 [PMID 16054388, 18855374, 33484789]; HSD17B12 [PMID 16166196, 17280614, 17641292, 33484789]; HSD17B2 [PMID 16054388, 33484789]; HSD17B4 [PMID 16054388, 33484789]; HSD17B7 [PMID 16054388, 33484789]; HSPA1A [PMID 16041517, 30659931, 31730894, 34597721]; HSPA1B [PMID 16513158, 29115570]; HSPA5 [PMID 23041229, 25720493]; HTN3 [PMID 12626342, 15876423, 18975018, 20878536, 25005833, 25108166 and 3 more]; IAPP [PMID 12626342, 15876423, 20878536, 23793354, 25005833, 25108166 and 3 more]; IFNA1 [PMID 15546879, 16005709, 16568373, 17498489, 19816940, 29115570]; IFNA13 [PMID 15546879, 16005709, 16568373, 17498489, 19816940, 29115570]; IFNB1 [PMID 16826196]; IFNG [PMID 12626342, 15546879, 15876423, 16568373, 17498489, 19306086 and 9 more].
CASP9 has its state changed by IGF1 [PMID 12626342, 15876423, 17656051, 19081562, 20878536, 21239528 and 13 more]; IGF2 [PMID 24055520, 33484789]; IL10 [PMID 7582491, 12548226, 25094029]; IL13 [PMID 12626342, 15876423, 20878536, 24518246, 25005833, 25108166 and 3 more]; IL1A [PMID 1502195, 8218930, 9278552, 15167967, 21513769, 25094029 and 1 more]; IL1B [PMID 1502195, 1515551, 7582491, 9266823, 10802230, 11229466 and 36 more]; IL1F10 [PMID 19675143, 26867688, 31846791, 32985769, 34718062]; IL1RN [PMID 19675143, 26867688, 31846791, 32985769, 34718062]; IL6 [PMID 16513158, 19675143, 20471814, 21333594, 24576911, 25133672 and 5 more]; INS [PMID 2173694, 3511099, 7956951, 8725009, 8895337, 9589670 and 41 more]; KCND2 [PMID 30431688, 34418280]; KCNQ1 [PMID 19675143, 26867688, 27281273, 32985769, 34718062]; LEP [PMID 10965932, 17339365, 29115570]; LHB [PMID 8263139, 19394185, 23433069, 33484789]; LPL [PMID 20628023, 30431688]; LRP1 [PMID 27262837]; MAOA [PMID 35202708]; MAP1LC3B [PMID 20104024]; MAPK8 [PMID 28185768]; MCL1 [PMID 16109713, 23082001]; MCOLN1 [PMID 20864526, 29115570]; MCU [PMID 34717963]; MIR106B [PMID 32048402]; MIR1228 [PMID 26867688]; MIR149 [PMID 19675143, 26867688, 32985769, 34331613, 34718062].
CASP9 has its state changed by MIR182 [PMID 22045813, 29115570]; MIR183 [PMID 22045813, 29115570]; MIR19A [PMID 27113042]; MIR19B1 [PMID 27113042]; MIR23B [PMID 30431688, 34418280]; MIR374A [PMID 31207222]; MIR630 [PMID 20145152]; MIR96 [PMID 22045813, 29115570]; MPO [PMID 1666626, 15777082, 15843039, 19360361, 20939553, 21745461 and 5 more]; MT1A [PMID 19442655, 19515364, 22233731, 22995156, 29115570]; MT1M [PMID 22233731, 29115570]; MT2A [PMID 19442655, 20303360, 21328412, 22005883, 22233731, 29115570]; MT4 [PMID 19515364, 29115570]; MTHFR [PMID 16621645, 16690736, 17115185, 21869730, 24583748, 27113042 and 1 more]; MUC1 [PMID 15688368, 17308071, 20404319, 30041514]; MYC [PMID 20620131, 21324178]; MYL2 [PMID 28212632, 29115570]; NAMPT [PMID 23315983, 33484789]; NAT2 [PMID 19675143, 26867688, 29681089, 30431688, 32985769, 34718062]; NBDY [PMID 23720494, 29115570]; NFE2L2 [PMID 17121904, 21843634, 28790194]; NGB [PMID 19154338, 29115570]; NOS2 [PMID 21147091, 25094029]; NPC1 [PMID 16174794, 34963561]; NQO1 [PMID 9343371, 12626342, 15044633, 15876423, 17121904, 20878536 and 6 more].
CASP9 has its state changed by NR0B2 [PMID 22062806, 30431688]; NR1I2 [PMID 24204015, 26616219, 30431688]; NUPR1 [PMID 16822955, 30431688]; PDGFA [PMID 19201774, 25094029]; PIK3C3 [PMID 20104024]; PKM [PMID 22574221, 30431688]; PLD1 [PMID 17640750, 25094029]; PLD2 [PMID 17640750, 25094029]; PNP [PMID 12928150, 17553788, 19248796, 22387748]; PON2 [PMID 16185677, 30431688]; POR [PMID 12626342, 15876423, 20561902, 20878536, 21215309, 25005833 and 7 more]; PPARA [PMID 20404010, 30431688]; PPARG [PMID 16166294, 16826196, 17387344, 17701358, 30431688, 32623698]; PPCDC [PMID 23720494, 29115570]; PRDX1 [PMID 12626342, 15876423, 20878536, 25005833, 25108166, 29902531 and 2 more]; PRKAA2 [PMID 19675143, 26867688, 29753072, 32985769, 34718062]; PRKCD [PMID 12626342, 15876423, 20878536, 25005833, 25108166, 25523949 and 3 more]; PRL [PMID 2943108, 12650681, 33484789]; PRNP [PMID 12626342, 15876423, 17112476, 20878536, 25005833, 25108166 and 3 more]; PSEN1 [PMID 19675143, 21239495, 26867688, 29115570, 32985769, 33971107 and 1 more]; PTGDS [PMID 16166294, 16386710, 16826196, 17387344, 17701358, 22043816]; PTGES [PMID 17369862, 19428335, 20042640, 25094029]; PTGES2 [PMID 25094029]; PTGS1 [PMID 10231640, 10718109, 14508638, 16166294, 16386710, 16826196 and 6 more]; PTGS2 [PMID 7575673, 8621535, 8662662, 9266823, 9705326, 10231640 and 54 more].
CASP9 has its state changed by PTPRD [PMID 19675143, 26867688, 27281273, 32985769, 34718062]; RBP4 [PMID 30431688, 31228551]; RDH10 [PMID 16166294, 16826196, 16982809, 17387344, 17701358]; RELA [PMID 27323860]; RETN [PMID 14671216, 30431688]; RNASEL [PMID 24651439, 30431688]; S100A11 [PMID 25940438]; SCO1 [PMID 21563821, 29115570]; SCO2 [PMID 21563821, 23345593, 29115570]; SDR16C5 [PMID 16166294, 16826196, 17387344, 17701358, 27793605]; SELENBP1 [PMID 23720494, 29115570]; SELENOP [PMID 17339365, 21967774, 27989593, 29115570]; SGK2 [PMID 24204015, 30431688]; SIRT1 [PMID 20844277, 23257246, 25094029]; SIRT6 [PMID 12626342, 15876423, 20878536, 25005833, 25108166, 29902531 and 3 more]; SLC11A2 [PMID 12388109, 19306086, 19442655, 22562489, 23764342, 25483413 and 3 more]; SLC16A1 [PMID 12893773, 19023563]; SLC19A1 [PMID 16750224, 16900951, 17325736, 27113042]; SLC22A1 [PMID 15876423, 18331776, 18455702, 18787224, 19397994, 20096292 and 11 more]; SLC22A11 [PMID 20639259, 35123991]; SLC22A12 [PMID 20639259, 35123991]; SLC22A2 [PMID 16006492, 19723537]; SLC22A4 [PMID 15555623, 15557793, 16024631, 16311509, 16364925, 16687611 and 15 more]; SLC22A5 [PMID 15555623, 15557793, 16024631, 16311509, 16364925, 16687611 and 15 more]; SLC22A6 [PMID 12388633, 15804060, 16006492, 19723537, 21244849, 24299158 and 1 more].
CASP9 has its state changed by SLC22A7 [PMID 16006492, 19723537]; SLC22A8 [PMID 15319347, 16006492, 16291876, 19723537, 29115570, 32946573]; SLC22A9 [PMID 12388633, 15804060]; SLC28A1 [PMID 8700147, 8713072, 9124315, 27374097]; SLC29A1 [PMID 9353301, 9396714, 10366666, 11085929, 15726400, 16868479 and 5 more]; SLC29A2 [PMID 9353301, 9396714, 10366666, 11085929, 27374097]; SLC29A4 [PMID 15555623, 15557793, 16024631, 16311509, 16364925, 16687611 and 15 more]; SLC2A1 [PMID 2173694, 12480548, 15688020, 17064664, 17374990, 18387645 and 25 more]; SLC30A1 [PMID 18615482, 29115570]; SLC30A10 [PMID 22926781, 24576911, 26628504, 28860195, 29115570]; SLC30A2 [PMID 17065149, 17126599, 17349999, 19494234, 19496757, 29115570]; SLC30A3 [PMID 17349999, 29115570]; SLC30A5 [PMID 17234632, 29115570]; SLC30A8 [PMID 16984975, 29115570]; SLC31A1 [PMID 15496615, 18058806, 19147209, 20145152, 21214929, 21216935 and 21 more]; SLC31A2 [PMID 24522273, 29115570]; SLC39A1 [PMID 11301334, 12888280, 14525987, 15322118, 17126599, 25089007 and 1 more]; SLC39A14 [PMID 19442655, 24576911, 28860195, 28904291, 29115570]; SLC39A4 [PMID 12801924, 14709598, 15322118, 17126599, 17202136, 29115570]; SLC39A6 [PMID 12839489, 17126599, 18272141, 29115570]; SLC39A8 [PMID 18390834, 18556457, 19442655, 22345571, 23405080, 24419708 and 4 more]; SLC3A2 [PMID 28786956, 29115570]; SLC40A1 [PMID 22178646, 29115570]; SLC45A4 [PMID 12626342, 15876423, 20878536, 25005833, 25108166, 29058724 and 3 more]; SLC47A1 [PMID 19442655, 27871888, 29115570].
CASP9 has its state changed by SLC47A2 [PMID 19442655, 27871888, 29115570]; SLC4A7 [PMID 17687451, 29115570]; SLC5A1 [PMID 23927891, 30431688]; SLC6A3 [PMID 11027249]; SLC7A11 [PMID 17339365, 28070112]; SLC8A1 [PMID 10329968, 29115570, 31953414]; SLC9A1 [PMID 15555623, 15557793, 16024631, 16311509, 16364925, 16687611 and 14 more]; SLCO1A2 [PMID 15876423, 18331776, 18455702, 18787224, 19397994, 20096292 and 11 more]; SLCO1B1 [PMID 15876423, 16479312, 16534140, 17553788, 18172863, 18331776 and 27 more]; SLCO1B3 [PMID 15876423, 16534140, 18172863, 18331776, 18455702, 18787224 and 22 more]; SLCO2A1 [PMID 15876423, 18331776, 18455702, 18787224, 19397994, 20096292 and 11 more]; SLCO2B1 [PMID 15876423, 18172863, 18331776, 18455702, 18787224, 19285480 and 16 more]; SLCO5A1 [PMID 15876423, 18331776, 18455702, 18787224, 19397994, 20096292 and 11 more]; SMIM1 [PMID 23720494, 29115570]; SMOX [PMID 15843039, 23707493, 29902662, 29964147]; SNCA [PMID 12626342, 15876423, 20878536, 25005833, 25108166, 29902531 and 2 more]; SND1 [PMID 25940438]; SOD1 [PMID 8824885, 12626342, 15876423, 20878536, 25005833, 25108166 and 3 more]; SOD2 [PMID 10464329, 11297530, 12538496, 12626342, 14514642, 15876423 and 22 more]; SP1 [PMID 18556457, 23405080, 24419708, 35525383]; STIM1 [PMID 24953315, 29115570]; STMN1 [PMID 20657188]; SULT1E1 [PMID 33484789]; SULT2A1 [PMID 19054763]; TAB2 [PMID 19675143, 26867688, 32985769, 34718062].
CASP9 has its state changed by TF [PMID 1375080, 8782865, 29115570, 31953414]; TGFB1 [PMID 18635743, 22915474, 33484789]; TMSB4X [PMID 16364925]; TNF [PMID 1515551, 1993070, 7532385, 7534305, 7956951, 9374527 and 39 more]; TNFSF10 [PMID 11750847, 12203115, 15546879, 15572759, 16199534, 16489027 and 18 more]; TP53 [PMID 15546879, 20856197, 21801448, 21983885, 26512780, 29964147 and 1 more]; TRPC1 [PMID 24953315, 29115570]; TRPM7 [PMID 19442655, 29115570, 30770447, 32080757]; TRPV1 [PMID 19675143, 26599707, 26867688, 32985769, 34718062]; TRPV5 [PMID 19442655, 23968883, 29115570]; TRPV6 [PMID 19442655, 21146870, 23968883, 29115570]; TTPA [PMID 10896705, 15300460, 19566498, 35511042]; TUBA4A [PMID 17339365, 28478440]; UBE2E2 [PMID 19675143, 26867688, 27281273, 32985769, 34718062]; VDR [PMID 19515364, 20692022, 23433214, 25728017, 29115570]; VEGFA [PMID 12626342, 15876423, 20878536, 21681689, 25005833, 25094029 and 5 more]; VPS26A [PMID 19675143, 26867688, 27281273, 32985769, 34718062]; XPC [PMID 19675143, 26655675, 26867688, 32985769, 34718062]; YWHAZ [PMID 30431688, 35945655]; ZFAND2A [PMID 31540997].
CASP9 is affected by (+)-Tetrandrine [PMID 25266202, 26822499]; (+)-alpha-viniferin [PMID 16158945]; (+)-catechin [PMID 20206613, 23706674]; (+)-trans-(S)-allethrin [PMID 35511042]; (-)-anisomycin [PMID 17341418]; (-)-epigallocatechin 3-gallate [PMID 15764647, 16115949, 23665936, 23954321, 32512070]; (-)-gambogic acid [PMID 19464570, 24291039, 24373880]; (-)-matairesinol [PMID 25922263]; (-)-noscapine [PMID 20674069]; (20R)-protopanaxadiol [PMID 31805304]; (20S)-ginsenoside Rg3 [PMID 26427350]; (20S)-ginsenoside Rh2 [PMID 32762018]; (R,R,R)-alpha-tocopherol [PMID 20686688, 21869839, 36058301]; (S)-colchicine [PMID 22342440]; (S)-naringenin [PMID 19124070, 27838343, 31254498, 36235125]; (S)-ropivacaine [PMID 20194319]; (Z)-3-butylidenephthalide [PMID 16987298]; (Z)-ligustilide [PMID 31765699]; (aminomethyl)phosphonic acid [PMID 23983455, 26006246]; 1,1,1-Trichloro-2-(o-chlorophenyl)-2-(p-chlorophenyl)ethane [PMID 35122929]; 1,2,5,6,9,10-hexabromocyclododecane [PMID 31200309]; 1,4-benzoquinone [PMID 29567065, 32478940]; 1-hydroxy-1-norresistomycin [PMID 29596799]; 15-deoxy-delta(12,14)-prostaglandin J2 [PMID 15498850]; 17beta-estradiol [PMID 19095654, 23373633, 24481588, 24758408, 30165855, 31614463 and 2 more].
CASP9 is affected by 2,2',4,4',5,5'-hexachlorobiphenyl [PMID 20638727]; 2,2',4,4'-Tetrabromodiphenyl ether [PMID 27060917, 27589474]; 2,2,2-tetramine [PMID 14513838]; 2,3,7,8-tetrachlorodibenzodioxine [PMID 23152189]; 2-(2-amino-3-methoxyphenyl)chromen-4-one [PMID 16407847, 20696234, 21165570, 21420390, 25291404, 35142421]; 2-(3-hydroxyoctyl)-5-oxo-1-pyrrolidineheptanoic acid [PMID 25094029]; 2-Hydroxy-6-(8,11,14-pentadecatrienyl)benzoic acid [PMID 18349320]; 2-deoxy-D-glucose [PMID 20138251, 23041229]; 2-hydroxyethyl methacrylate [PMID 28184909]; 2-methoxy-17beta-estradiol [PMID 23967052]; 2-pyridylethylamine [PMID 17327230]; 28-deoxonimbolide [PMID 21381696]; 3',4',7-trihydroxyisoflavone [PMID 22914566]; 3,3',5,5'-tetrabromobisphenol A [PMID 24596333, 30951941, 35665993]; 3,3',5,5'-tetraiodothyroacetic acid [PMID 35151786]; 3,3'-Dichlorobenzidine [PMID 24604609]; 3-chloropropane-1,2-diol [PMID 27732882, 28070108, 30107153, 33651226, 35149085]; 3-hydroxybutyric acid [PMID 16917840]; 3-methyl-3H-imidazo[4,5-f]quinolin-2-amine [PMID 35985368]; 3-methyladenine [PMID 20104024, 23799852, 24823293, 28184909, 28722333, 29902662 and 4 more]; 3-phenoxybenzoic acid [PMID 29945211]; 4'-epidoxorubicin [PMID 22914566, 23867903, 26335193]; 4,4'-diisothiocyano-trans-stilbene-2,2'-disulfonic acid [PMID 14766669, 28343033]; 4,5,6,7-TETRABROMOBENZOTRIAZOLE [PMID 16489027]; 4-Nerolidylcatechol [PMID 22372875].
CASP9 is affected by 4-hydroxynon-2-enal [PMID 16322078, 17263905, 21187080, 24825450]; 4-hydroxyphenyl retinamide [PMID 17273769]; 4-phenylbutyric acid [PMID 29306025, 32569804, 33651226]; 5-aminolevulinic acid [PMID 17245620, 20426806, 21138480]; 5-aza-2'-deoxycytidine [PMID 18636160, 18649362]; 5-fluorouracil [PMID 10779637, 12414664, 15546879, 15996812, 16168113, 16407826 and 12 more]; 5-methoxypsoralen [PMID 30576070]; 7,8-diacetoxy-4-methylcoumarin [PMID 19061872]; 8-Br-cAMP [PMID 22079614]; 9,10-anthraquinone [PMID 26915975]; 9,10-phenanthroquinone [PMID 29108775]; 9-Methoxycamptothecin [PMID 23369935]; 9-hydroxycanthin-6-one [PMID 29225138]; ABT-737 [PMID 20104024, 30461186, 33662508]; Aloe emodin [PMID 19928967]; Aluminum [PMID 31945389]; Arsenic [PMID 11134558, 31344536]; Arsenic Trioxide [PMID 12148893, 12480548, 12492118, 12883267, 12975549, 15493360 and 58 more]; Auriculasin [PMID 30817944]; Bavachinin [PMID 37358659]; Beta-Solamarine [PMID 17619073, 20647040]; CCCP [PMID 29241732]; CD437 [PMID 10766194]; CGP 52608 [PMID 28238834]; Calcimycin [PMID 25410152].
CASP9 is affected by Carbon [PMID 31268311]; Carnitine [PMID 32478940]; Chalcone analog [PMID 20620131]; Cinobufotalin [PMID 22898211]; Cirsimarin [PMID 35710092]; Clonidine [PMID 28115640]; Copper [PMID 17327230, 20931265, 24690739, 29115570, 30911355]; Cryptotanshinone [PMID 26564229]; D-mannitol [PMID 12011046]; DDE [PMID 19545618, 24576310]; Dasatinib [PMID 18550857, 19398150, 29266867]; Delta(9)-tetrahydrocannabinol [PMID 31730886]; Dendrobine [PMID 36058301]; Destruxin B [PMID 23751424, 24434019]; Diallyl sulfide [PMID 17647244]; Didymin [PMID 27899290]; Docetaxel [PMID 15688368, 17308071, 20404319, 33775687]; EC 3.4.21.4 (trypsin) inhibitor [PMID 19481592]; EUK-134 [PMID 21647434, 25005833]; Echimidine [PMID 29458164]; Echinocystic acid [PMID 15863893]; Eicosapentaenoic Acid [PMID 35395232]; Flavonoids analog [PMID 24036141]; Ganoderic acid [PMID 26282491]; Ganoderic acid T [PMID 26282491].
CASP9 is affected by Glucose [PMID 17309078, 30431688]; Glyphosate [PMID 24073338, 31874349, 34438504, 36030873, 36584959]; Gold [PMID 25846798, 26551149]; Grifolin [PMID 15949805]; Heliotrine [PMID 29458164]; Honokiol [PMID 15802533, 25106108]; Isoangustone A [PMID 20229524]; Isoliensinine [PMID 31255669]; KU-55933 [PMID 26208482]; Kukoamine B [PMID 26164594]; L-BMAA [PMID 27748814]; L-ascorbic acid [PMID 23711929]; L-cystathionine [PMID 31885769]; L-mimosine [PMID 18058236]; LY 364947 [PMID 35142421]; LY294002 [PMID 12438947, 15850772, 16412023, 17341418, 20856197, 26577515 and 4 more]; Licochalcone A [PMID 30983163]; Longikaurin A [PMID 28801140]; Lupiwighteone [PMID 31604113]; ML-7 [PMID 26446980]; Magnolol [PMID 31714653]; Manganese [PMID 29115570]; Mercury [PMID 29115570]; Muconic dialdehyde [PMID 34624356]; N,N,N',N'-tetrakis(2-pyridylmethyl)ethylenediamine [PMID 17169355].